Organism: Mus musculus

Receptors in cell-cell communication lists:
Calcrl (Calcitonin gene-related peptide type 1 receptor): listed by Baccin 2020, Cain 2020, CellTalkDB, ConnectomeDB2025, LIANA mouse consensus, NicheNet v1, OmniPath ligrecextra, Skelly 2018; inferred from the human pair; stimulation; secreted ligand; curators' verdict: not expressed; PMID 14615490, 29059473, 21658025, 32296767
Ramp1 (Receptor activity-modifying protein 1): listed by Baccin 2020, Cain 2020, ConnectomeDB2025, Ding 2016, LIANA mouse consensus, NicheNet v1, OmniPath ligrecextra, Skelly 2018; inferred from the human pair; stimulation; secreted ligand; curators' verdict: not expressed; PMID 30139742, 12684503, 21658025
Calcr (Calcitonin receptor): listed by Baccin 2020, Cain 2020, LIANA mouse consensus, NicheNet v1, OmniPath ligrecextra, Skelly 2018; stimulation; secreted ligand; curators' verdict: not expressed; PMID 15692146, 21658025
Ramp2 (Receptor activity-modifying protein 2): listed by ConnectomeDB2025, Ding 2016, LIANA mouse consensus, NicheNet v1, OmniPath ligrecextra; inferred from the human pair; predicted; stimulation; PMID 30139742, 30139743, 29059473, 21658025, 32196115, 20596793
Ramp3 (Receptor activity-modifying protein 3): listed by CellTalkDB, ConnectomeDB2025, LIANA mouse consensus, NicheNet v1, OmniPath ligrecextra; inferred from the human pair; predicted; stimulation; PMID 27013657, 30139742, 29059473, 21658025, 32296767, 20596793
Adrb2 (Beta-2 adrenergic receptor): listed by LIANA mouse consensus, NicheNet v1, OmniPath ligrecextra; predicted; PMID 32196115
Adrb3 (Beta-3 adrenergic receptor): listed by LIANA mouse consensus, NicheNet v1, OmniPath ligrecextra; predicted; PMID 32196115
Gpr20 (G protein-coupled receptor 20): listed by LIANA mouse consensus, NicheNet v1, OmniPath ligrecextra; predicted; PMID 32196115
Pth1r (Parathyroid hormone/parathyroid hormone-related peptide receptor): listed by LIANA mouse consensus, NicheNet v1, OmniPath ligrecextra; predicted; PMID 32196115
Tshr (Thyrotropin receptor): listed by LIANA mouse consensus, NicheNet v1, OmniPath ligrecextra; predicted; PMID 32196115
Vipr1 (Vasoactive intestinal polypeptide receptor 1): listed by LIANA mouse consensus, NicheNet v1, OmniPath ligrecextra; predicted; PMID 32196115
Adcyap1r1 (Pituitary adenylate cyclase-activating polypeptide type I receptor): listed by LIANA mouse consensus, NicheNet v1; predicted
Gpr84 (G protein-coupled receptor 84): listed by LIANA mouse consensus, NicheNet v1; predicted
A0A0R4J100: listed by OmniPath ligrecextra; PMID 32196115
Adora2a (Adenosine receptor A2a): listed by NicheNet v1; predicted
Adora2b (Adenosine receptor A2b): listed by NicheNet v1; predicted
Adrb1 (Beta-1 adrenergic receptor): listed by NicheNet v1; predicted
Avpr2 (Vasopressin V2 receptor): listed by NicheNet v1; predicted
Crcp (DNA-directed RNA polymerase III subunit RPC9): listed by Ding 2016
Crhr1 (Corticotropin-releasing hormone receptor 1): listed by NicheNet v1; predicted
Crhr2 (Corticotropin-releasing hormone receptor 2): listed by NicheNet v1; predicted
Dclk3 (Serine/threonine-protein kinase DCLK3): listed by LIANA mouse consensus
Drd1 (Dopamine receptor D1): listed by NicheNet v1; predicted
Drd5 (Dopamine receptor D5): listed by NicheNet v1; predicted
Fshr (Follicle-stimulating hormone receptor): listed by NicheNet v1; predicted
Gcgr (Glucagon receptor): listed by NicheNet v1; predicted
Ghrhr (Growth hormone-releasing hormone receptor): listed by NicheNet v1; predicted
Gipr (Gastric inhibitory polypeptide receptor): listed by NicheNet v1; predicted
Glp1r (Glucagon-like peptide 1 receptor): listed by NicheNet v1; predicted
Glp2r (Glucagon-like peptide 2 receptor): listed by NicheNet v1; predicted
Gpbar1 (G protein-coupled bile acid receptor 1): listed by NicheNet v1; predicted
Gpr15 (G protein-coupled receptor 15): listed by NicheNet v1; predicted
Gpr150 (Probable G protein-coupled receptor 150): listed by NicheNet v1; predicted
Gpr176 (G protein-coupled receptor 176): listed by NicheNet v1; predicted
Gpr25 (C-X-C chemokine receptor GPR25): listed by NicheNet v1; predicted
Gpr27 (Probable G protein-coupled receptor 27): listed by NicheNet v1; predicted
Gpr45 (Protein carrier GPR45): listed by NicheNet v1; predicted
Gpr83 (G protein-coupled receptor 83): listed by NicheNet v1; predicted
Hrh2 (Histamine H2 receptor): listed by NicheNet v1; predicted
Htr4 (5-hydroxytryptamine receptor 4): listed by NicheNet v1; predicted
Htr6 (5-hydroxytryptamine receptor 6): listed by NicheNet v1; predicted
Htr7 (5-hydroxytryptamine receptor 7): listed by NicheNet v1; predicted
Lhcgr (Lutropin-choriogonadotropic hormone receptor): listed by NicheNet v1; predicted
Mc1r (Melanocyte-stimulating hormone receptor): listed by NicheNet v1; predicted
Mc2r (Adrenocorticotropic hormone receptor): listed by NicheNet v1; predicted
Mc3r (Melanocortin receptor 3): listed by NicheNet v1; predicted
Mc4r (Melanocortin receptor 4): listed by NicheNet v1; predicted
Mc5r (Melanocortin receptor 5): listed by NicheNet v1; predicted
Npsr1 (Neuropeptide S receptor): listed by NicheNet v1; predicted
Ptgdr (Prostaglandin D2 receptor): listed by NicheNet v1; predicted
Ptger2 (Prostaglandin E2 receptor EP2 subtype): listed by NicheNet v1; predicted
Ptger4 (Prostaglandin E2 receptor EP4 subtype): listed by NicheNet v1; predicted
Ptgir (Prostacyclin receptor): listed by NicheNet v1; predicted
Pth2r (Parathyroid hormone 2 receptor): listed by NicheNet v1; predicted
Rho (Rhodopsin): listed by NicheNet v1; predicted
Rxfp1 (Relaxin receptor 1): listed by NicheNet v1; predicted
Rxfp2 (Relaxin receptor 2): listed by NicheNet v1; predicted
Sctr (Secretin receptor): listed by NicheNet v1; predicted
Taar1 (Trace amine-associated receptor 1): listed by NicheNet v1; predicted
Vipr2 (Vasoactive intestinal polypeptide receptor 2): listed by NicheNet v1; predicted

Ligand: Adm2
Protein name: Protein ADM2